Schematic diagram of CBT-ol/CBT-diol synthesis in tobacco
Synthesis of cembratriene-ol and cembratriene-diol in yeast via the MVA pathway. Yu Zhang, et al. Microb Cell Fact. 2021;20:29. PMC7852193, F1

A schematic diagram of CBT-ol/CBT-diol synthesis in tobacco. Tobacco GGPP could be formed via MEP or MVA pathway. The MEP pathway derived GGPP was shown to be the precursor of CBT-ol/CBT-diol, but it is unknown whether GGPP from the MVA pathway could act as their precursor. Formation of CBT-ol from GGPP is catalyzed by CBTS1, and further synthesis of CBT-diol is catalyzed by CYP450. Both CBT-ol and CBT-diol have two structural isomers
